# jouberin
KEGG ortholog K16740
Symbol: AHI1

## Diseases
- Joubert syndrome (H00530)

## Functional classification
- KEGG Orthology (KO) > Brite Hierarchies > Protein families: signaling and cellular processes > Cilium and associated proteins
- Cilium and associated proteins > Primary cilia and associated proteins > MKS complex

## Genes in model organisms
- Homo sapiens (human): AHI1
- Rattus norvegicus (rat): Ahi1
- Danio rerio (zebrafish): ahi1

## References
- Eley L et al. Jouberin localizes to collecting ducts and interacts with nephrocystin-1. Kidney Int 74:1139-49 (2008) PMID:18633336
- Chih B et al. A ciliopathy complex at the transition zone protects the cilia as a privileged membrane domain. Nat Cell Biol 14:61-72 (2012) PMID:22179047
